MNXR123816: RXNQT-4192.c

Reaction: a very-long-chain fatty alcohol (MNXM2420) + 2 NADP(+) (MNXM5) + CoA (MNXM727276) = a very-long-chain fatty acyl-CoA (MNXM728070) + 2 NADPH (MNXM738702)
Not balanced or not checked.
Compounds:
- a very-long-chain fatty alcohol (MNXM2420; metacycM:Very-Long-Chain-Alcohols), C23H47O*, charge 0, SMILES [*]CCCCCCCCCCCCCCCCCCCCCCCO
- NADP(+) (MNXM5; chebi:58349), C21H25N7O17P3, charge -3, SMILES NC(=O)C1=CC=C[N+]([C@@H]2O[C@H](COP(=O)([O-])OP(=O)([O-])OC[C@H]3O[C@@H](N4C=NC5=C4N=CN=C5N)[C@H](OP(=O)([O-])[O-])[C@@H]3O)[C@@H](O)[C@H]2O)=C1
- CoA (MNXM727276; chebi:57287), C21H32N7O16P3S, charge -4, SMILES CC(C)(COP(=O)([O-])OP(=O)([O-])OC[C@H]1O[C@@H](N2C=NC3=C2N=CN=C3N)[C@H](O)[C@@H]1OP(=O)([O-])[O-])[C@@H](O)C(=O)NCCC(=O)NCCS
- a very-long-chain fatty acyl-CoA (MNXM728070; metacycM:VERY-LONG-CHAIN-FATTY-ACYL-COA), C44H75N7O17P3S*, charge -4, SMILES [*]CCCCCCCCCCCCCCCCCCCCCCC(=O)SCCNC(=O)CCNC(=O)[C@H](O)C(C)(C)COP(=O)([O-])OP(=O)([O-])OC[C@H]1O[C@@H](N2C=NC3=C2N=CN=C3N)[C@H](O)[C@@H]1OP(=O)([O-])[O-]
- NADPH (MNXM738702; chebi:57783), C21H26N7O17P3, charge -4, SMILES NC(=O)C1=CN([C@@H]2O[C@H](COP(=O)([O-])OP(=O)([O-])OC[C@H]3O[C@@H](N4C=NC5=C4N=CN=C5N)[C@H](OP(=O)([O-])[O-])[C@@H]3O)[C@@H](O)[C@H]2O)C=CC1
EC numbers: 1.2.1; 1.2.1.-

The same reaction in each source database:
- MetaCyc RXNQT-4192: a very-long-chain fatty alcohol + 2 NADP+ + coenzyme A <= a very-long-chain fatty acyl-CoA + 2 NADPH + 2 H+
- ModelSEED rxn27019 (RXNQT-4192.c): 2 NADPH + 2 H+ + VERY-LONG-CHAIN-FATTY-ACYL-COA = 2 NADP + CoA + Very-Long-Chain-Alcohols
- ModelSEED rxn27023 (RXNQT-4192.r): 2 NADPH + 2 H+ + VERY-LONG-CHAIN-FATTY-ACYL-COA = 2 NADP + CoA + Very-Long-Chain-Alcohols
